Reaction: 1,1-Dichloro-2,2-bis(4'-chlorophenyl)ethane <-> HCl + 1-Chloro-2,2-bis(4'-chlorophenyl)ethylene (SABIO-RK)